Organism: Homo sapiens
Cofactors: Pyridoxal 5'-phosphate
EC: 2.6.1.52

Reactions catalysed:
Phosphohydroxypyruvic acid + L-Glutamic acid <=> Phosphoserine + Oxoglutaric acid
Phosphohydroxypyruvic acid + L-Glutamic acid => Phosphoserine + Oxoglutaric acid

Function:
Catalyzes the reversible conversion of 3-phosphohydroxypyruvate to phosphoserine and of 3-hydroxy-2-oxo-4-phosphonooxybutanoate to phosphohydroxythreonine (By similarity).

Enzyme or complex: Phosphoserine aminotransferase (PSAT1, UniProt Q9Y617)